# Calcitonin (gene CALCA, UniProt P01258, HMDBP07530, locus 11p15.2); also called CCP, Calcitonin, Calcitonin carboxyl-terminal peptide, Katacalcin, PDN-21

Organism: Homo sapiens
Location: Secreted
General function: Involved in hormone activity
Specific function: Katacalcin is a potent plasma calcium-lowering peptide
Domains: Calc_CGRP_IAPP (PF00214)

## Associated metabolites
Calcium; Calcitonin; Katacalcin

## Gene Ontology
Component: extracellular region
Function: receptor binding; hormone activity; protein binding; binding

## References
PMID 15489334, PMID 16554811, PMID 14759258, PMID 3872459, PMID 6148938, PMID 2408883, PMID 3034287, PMID 6546550, PMID 3485540, PMID 1761559, PMID 5760861, PMID 2001366, PMID 6132180